Organism: Tropheryma whipplei (strain Twist) (Whipple's bacillus)

Member: Acyl carrier protein, gene acpP (TWT_252), UniProt Q83N02
  Location: Cytoplasm
  Function: Carrier of the growing fatty acid chain in fatty acid biosynthesis.
  Evidence for the pathway: by sequence model
Member: Beta-ketoacyl-[acyl-carrier-protein] synthase III, gene fabH (TWT_253), UniProt P64116, EC 2.3.1.180
  malonyl-[ACP] + acetyl-CoA + H(+) = 3-oxobutanoyl-[ACP] + CO2 + CoA [RHEA:12080]
  Location: Cytoplasm
  Evidence for the pathway: by similarity

Pathway: fatty acid biosynthesis (lipid metabolism) in Tropheryma whipplei (strain Twist) (Whipple's bacillus).
